Receptor: LTBP1
Organism: Homo sapiens
Protein name: Latent-transforming growth factor beta-binding protein 1

Ligands in cell-cell communication lists:
- TGFB1 (Transforming growth factor beta-1 proprotein): listed by Qiao 2014